Relations of Homo sapiens MYSM1 in Comparative Toxicogenomics Database, through Pathway Commons
Gene-to-gene relations here were derived automatically, often by joining two papers through a shared chemical. They need not mean that one gene acts on the other.

MYSM1 is affected by (-)-epigallocatechin 3-gallate [PMID 22079256]; 2,3,7,8-tetrachlorodibenzodioxine [PMID 21570461, 22298810]; CGP 52608 [PMID 28238834]; Delta(9)-tetrahydrocannabinol [PMID 29691375]; FR900359 [PMID 37730182]; N(alpha)-methyl-L-tryptophan [PMID 31054353]; Vincristine [PMID 23649840]; bisphenol F [PMID 31601247]; doxorubicin [PMID 29803840]; endosulfan [PMID 26615145]; formaldehyde [PMID 20655997]; fulvestrant [PMID 31601247]; irinotecan [PMID 18927307]; levonorgestrel [PMID 19074003]; methyl methanesulfonate [PMID 23649840]; potassium chromate [PMID 22079256]; quercetin [PMID 35688186]; sodium arsenite [PMID 29319823]; sunitinib [PMID 31533062]; testosterone undecanoate [PMID 19074003]; valproic acid [PMID 23179753].
MYSM1 is in a complex with RORA.